Pathway figure: Schema of BTB and CNC homology 2 (BACH2) interaction in the nuclear factor‐KB (NFKB) signaling pathway
Paper: Frequent downregulation of BTB and CNC homology 2 expression in Epstein–Barr virus‐positive diffuse large B‐cell lymphoma. Mai Noujima‐Harada, et al. Cancer Sci. 2017 May;108(5):1071-1079. PMC5448608, F5
Possible Homo sapiens genes, matched automatically to the figure's text: TRAF6, TAB2, TAB3

Caption: Schema of BTB and CNC homology 2 (BACH2) interaction in the nuclear factor‐κB (NFκB) signaling pathway. BACH2 repressed the transforming growth factor‐β‐activated kinase 1 (TAK1) phosphorylation and induced the inactivation of the NFκB signaling pathway. In Epstein–Barr virus (EBV)‐positive B‐cells, BACH2 downregulation contributes to the activation of the NFκB pathway through TAK1 activation. CTAR2, C‐terminal activation region 2; IKK, IκB kinase; LMP1, latent infection membrane protein 1; P, phosphorylation; TAB2/3, TAK1 binding protein 2/3; TRAF6, tumor necrosis factor receptor associated factor 6; Ub, ubiquitination.
